Events in order:
1. Molecular initiating event: Increase, Oxidative Stress [molecular level]
2. Key event: Cystic Fibrosis Transmembrane Regulator Function, Decreased [molecular level]
3. Key event: Airway Surface Liquid Height, Decreased [tissue level]
4. Key event: Cilia Beat Frequency, Decreased [cellular level]
5. Key event: Mucociliary Clearance, Decreased [individual level]
6. Adverse outcome: Decrease, Lung function [individual level]

Causal links:
- Increase, Oxidative Stress leads to Cystic Fibrosis Transmembrane Regulator Function, Decreased (adjacent, evidence high, quantitative understanding high)
- Cystic Fibrosis Transmembrane Regulator Function, Decreased leads to Airway Surface Liquid Height, Decreased (adjacent, evidence high, quantitative understanding moderate)
- Airway Surface Liquid Height, Decreased leads to Cilia Beat Frequency, Decreased (adjacent, evidence moderate, quantitative understanding low)
- Cilia Beat Frequency, Decreased leads to Mucociliary Clearance, Decreased (adjacent, evidence high, quantitative understanding moderate)
- Mucociliary Clearance, Decreased leads to Decrease, Lung function (adjacent, evidence moderate, quantitative understanding moderate)

Prototypical stressors: Acrolein (CAS 107-02-8); Ozone (CAS 10028-15-6); Cigarette smoke (CAS NOCAS)

Taxa (evidence): human (high)
Life stages: All life stages (moderate)
Sex: Mixed

Name: Oxidative stress Leading to Decreased Lung Function via CFTR dysfunction
Adverse outcome pathway 424, AOP-Wiki. Short name: Ox stress-mediated CFTR/ASL/CBF/MCC impairment

Abstract:
This AOP evaluates one of the major processes known to be involved in regulating efficient mucociliary clearance (MCC). MCC is a key aspect of the innate immune defense against airborne pathogens and inhaled chemicals and is governed by the concerted action of its functional components, the cilia and the airway surface liquid (ASL), which is composed of mucus and periciliary layers (Bustamante-Marin and Ostrowski, 2017). For MCC to be efficient, the depth of the ASL has to be constantly adjusted to allow for efficient cilia beating and mucus transport (Antunes and Cohen, 2007). The cystic fibrosis transmembrane regulator (CFTR) is an integral membrane glycoprotein that functions as cAMP-activated and phosphorylation-regulated Cl– channel at the apical membrane of epithelial cells (Farinha et al., 2013) and the major Cl– channel that mediates fluid and electrolyte transport. CFTR function is critical to normal ASL homeostasis. Exposure to inhaled oxidants, such as ozone and cigarette smoke, leads to decreased CFTR gene and protein expression as well as CFTR internalization, thereby reducing or abolishing short-circuit currents (Qu et al., 2009; Cantin et al., 2006a; Cantin et al., 2006b; Clunes et al., 2012; Sloane et al., 2012; Rasmussen et al., 2014). Consequently, ASL height (or volume) decreases. Disturbances in any of the processes regulating ASL volume, mucus production, mucus viscoelastic properties, or ciliary function can cause MCC dysfunction and are linked to airway diseases such as chronic obstructive pulmonary disease (COPD) or asthma, both of which are characterized by decreased lung function and bear a significant risk of increased morbidity and mortality.

Background:
With a surface area of ~100 m2 and ventilated by 10,000 to 20,000 liters of air per day (National Research Council, 1988; Frohlich et al., 2016), the lungs are a major barrier that protect the body from a host of external factors that enter the respiratory system and may cause lung pathologies. Mucociliary clearance (MCC) is a key aspect of the innate immune defense against airborne pathogens and inhaled particles and is governed by the concerted action of its functional components, the cilia and the airway surface liquid (ASL), which comprises mucus and the periciliary layer (Bustamante-Marin and Ostrowski, 2017). In healthy subjects, ≥10 mL airway secretions are continuously produced and transported daily by the mucociliary escalator. Disturbances in any of the processes regulating ASL volume, mucus production, mucus viscoelastic properties, or ciliary function can cause MCC dysfunction and are linked to airway diseases such as chronic obstructive pulmonary disease (COPD) or asthma, both of which bear a significant risk of increased morbidity and mortality. The mechanism by which exposure to inhaled toxicants might lead to mucus hypersecretion and thereby impact pulmonary function has already been mapped in AOP148 on decreased lung function. However, whether an exposure-related decline in lung function is solely related to excessive production of mucus is debatable, particularly in light of the close relationship between mucus, ciliary function, and efficient MCC. To date, no single event has been attributed to
MCC impairment, and it is likely that events described in this AOP as well as in AOPs 148, 411 and 425 have to culminate to lead to decreased lung function.

Regulatory relevance (Decrease, Lung function):
Established regulatory guideline studies for inhalation toxicity focus on evident clinical signs of systemic toxicity, including death, or organ-specific toxicity following acute and (sub)chronic exposure respectively. In toxicological and safety pharmacological studies with airborne test items targeting the airways or the lungs as a whole, lung function is a relevant endpoint for the characterization of potential adverse events (OECD, 2018a; Hoymann, 2012). Hence, the AO “decreased lung function” is relevant for regulatory decision-making in the context of (sub)chronic exposure (OECD, 2018b; OECD, 2018c).
Regulatory relevance of the AO “decreased lung function” is evident when looking at the increased risk of diseases in humans following inhalation exposure, and because of its links to other comorbidities and mortality.
To aid diagnosis and monitoring of fibrosis, current recommendations include both the recording of potential environmental and occupational exposures as well as an assessment of lung function (Baumgartner et al., 2000). The latter typically confirms decreased lung function as demonstrated by a loss of lung volume. As the disease progresses, dyspnea and lung function worsen, and the prognosis is directly linked to the decline in FVC (Meltzer and Noble, 2008).
Chronic exposure to cigarette smoke and other combustion-derived particles results in the development of COPD. COPD is diagnosed on the basis of spirometry results as laid out in the ATS/ERS Task Force documents on the standardization of lung function tests and their interpretation (Pellegrino et al., 2005; Culver et al., 2017, Graham et al., 2019). Rapid rates of decline in the lung function parameter FEV1 are linked to higher risk of exacerbations, increased hospitalization and early death (Wise et al., 2006; Celli, 2010). Reduced FEV1 also poses a risk for serious cardiovascular events and mortality associated with cardiovascular disease (Sin et al., 2005; Lee et al., 2015).

Overall assessment:
The experimental evidence to support the biological plausibility of the KERs from MIE to AO is moderate to strong overall for the AOP presented here, while there is a moderate concordance of dose-response relationships. The weakest evidence is for the KER of decreased CFTR function leading to decreased ASL height, due to both insufficient experimental evidence of causality and a scarcity of quantitative data on dose-related responses and temporal concordances. In terms of essentiality, we have rated all KEs either moderate or high.
AOPs such as this one can play a central role in risk assessment strategies for a wide variety of regulatory purposes by providing mechanistic support to an integrated approach to testing and assessment (IATA; (Clippinger et al., 2018)). IATAs are flexibleframeworks that can be adapted to best address the regulatory question or purpose at hand. More specifically, this AOP can be applied to the risk assessment of inhaled toxicants, by enabling the development of testing strategies through the assembly of existing information and the generation of new data where they are currently lacking. Targeted approaches to fill data gaps can be developed using new approach methodologies (NAMs) informed by this AOP.

Domain of applicability:
All KE proposed in this AOP occur and are measurable in several species, including frogs, mice, rats, guinea pigs, ferrets, sheep, and humans. The majority of the supporting empirical evidence derives from studies in rodent and human systems, and—with the exception of CFTR function, which is known to vary from species to species (Higgins, 1992)—experimental findings in animals appear to be highly translatable to humans.
Data regarding the applicability of KE to all life-stages from birth to adulthood are available for the MIE (Oxidative Stress), KE1 (Cystic Fibrosis Transmembrane Regulator Function, Decreased), KE4 (Cilia Beat Frequency, Decreased), KE5 (Mucociliary Clearance, Decreased), and AO (Decreased Lung Function), and indicate that they apply to all life stages. There are no data related to ASL regulation and homeostasis relative to organismal health, but it is reasonable to assume that KE3 (Airway Surface Liquid Height, Decreased), through its impact on MCC, can affect all life-stages. It is also worth noting here that age-dependent decreases in CBF, MCC, and lung function have been demonstrated in several species (e.g., guinea pigs, mice, and humans) and reflect normal physiological aging processes (Bailey et al., 2014; Grubb et al., 2016; Ho et al., 2001; Joki and Saano, 1997; Paul et al., 2013; Sharma and Goodwin, 2006).
Gender-specific data relevant to the AOP are not as widely available as species-specific data, and to our knowledge, the role of gender has not been systematically evaluated for all KE described here. Informative evidence on gender differences stems from patients with chronic pulmonary diseases, such as cystic fibrosis, asthma, COPD, and bronchiectasis, that are characterized by decreased lung function. For example, epidemiological data indicate more rapid lung function decline and shorter life expectancy in females with cystic fibrosis (genetic CFTR dysfunction; Corey and Farewell, 1996; Harness-Brumley et al., 2014; Olesen et al., 2010; Rosenfeld et al., 1997), and earlier disease onset, more severe disease and more rapid lung function decline in females with COPD (acquired CFTR dysfunction; Prescott et al., 1997; Sørheim et al., 2010) but higher prevalence of COPD in males although this gender gap is closing (Ntritsos et al., 2018). Considering the expression pattern of CFTR and its function as well as the importance of efficient MCC—brought about by the interactions of ciliary function, ASL homeostasis and mucus properties—for normal physiological function, we consider this AOP applicable to both genders.

Essentiality of the key events:
The definition of essentiality implies that the modulation of upstream KEs impacts the downstream KEs in an expected fashion. If blocked or failing to occur, the KEs in the current AOP will not necessarily stop the progression to subsequent KEs. Due to the complex biology of motile cilia formation and function, ASL homeostasis, mucus properties and MCC, the KEs and AO may be triggered because of alternative pathways or biological redundancies. However, when exacerbated, the KEs promote the occurrence of downstream events eventually leading to the AO. The causal pathway starting from the exposure to oxidants and leading to decreased lung function involves parallel routes with KEs (also see AOP411), each of which is sufficient to cause the downstream KE to
occur. Oxidant-induced decreases in ASL height via CFTR function decline lead to decreased CBF and decreased MCC. Based on the evidence we judge the
key events MIE (Oxidative Stress), KE1 (Cystic Fibrosis Transmembrane Regulator Function, Decreased), KE4 (Cilia Beat Frequency, Decreased), and KE5 (Mucociliary Clearance, Decreased) as highly essential and suggest moderate essentiality for KE3 (Airway Surface Liquid Height, Decreased).

Weight of evidence:
We judge the overall biological plausibility of this AOP as strong. Several KER (i.e., Oxidative stress leading to decreased CFTR function, Decreased CFTR function leading to decreased ASL height) are supported by multiple studies across different species with ample empirical evidence reflecting both dose-response and time concordance. Other KER, such as Decreased ASL height leading to reduced CBF, lack this expanse of empirical evidence, or the evidence does not fully support the causality between the KE (Decreased CBF leading to decreased MCC) even though the relationship is logical and plausible.

Quantitative considerations:
Overall, our quantitative understanding of the AOP network is moderate.
There is robust evidence that provides an insight into several KER presented here, and the dose response and temporal relationship between the two KE in question are well described and quantified for different stressors across different test systems (Oxidative stress leading to decreased CFTR function, Decreased CFTR function leading to decreased ASL height; Decreased CBF leading to decreased MCC).
In some instances, we are less confident in our quantitative understanding. For example, for the KER Decreased ASL height leading to decreased CBF, empirical evidence supporting causality between the two KE is lacking as is quantitative evidence. Dose response data as well as data supportive of the KE causality are limited for the KER Decreased MCC leading to decreased lung function.

Potential applications:
Given the individual and public health burden of the consequences of lung function impairment, gaining a greater understanding of the underlying mechanisms is extremely important in the risk assessment of respiratory toxicants. An integrated assessment of substances with the potential to be inhaled, either intentionally or unintentionally, could incorporate inhalation exposure and dosimetry modelling to inform an in vitro approach with appropriate exposure techniques and cell systems to assess KEs in this AOP (EPA’s Office of Chemical Safety and Pollution Prevention, 2019). Standardization and robustness testing of assays against explicit performance criteria using suitable reference materials can greatly increase the level of confidence in their use for KE assessment (Petersen et al., In Press). Much of the empirical evidence that supports the KERs in the qualitative AOP described here was obtained from in vitro studies using well-established methodologies for biological endpoint assessment. Being chemical agnostic, this AOP can be applied to a variety of substances that share the AO. For example, impaired MCC and decreased lung function have a long-known relationship with smoking, but little is known about the consequences of long-term use of alternative inhaled nicotine delivery products such as electronic cigarettes and heated tobacco products. This AOP can form the basis of an assessment strategy to evaluate the effects of exposure to aerosol from these products based on the KEs identified here.

References:
Antunes, M.B., and Cohen, N.A. (2007). Mucociliary clearance–a critical upper airway host defense mechanism and methods of assessment. Curr. Opin. Allergy Clin. Immunol. 7, 5-10.
Bailey, K.L., Bonasera, S.J., Wilderdyke, M., Hanisch, B.W., Pavlik, J.A., DeVasure, J., et al. (2014). Aging causes a slowing in ciliary beat frequency, mediated by PKCε. Am. J. Physiol. Lung Cell. Mol. Physiol. 306, L584-L589.
Bustamante-Marin, X.M., and Ostrowski, L.E. (2017a). Cilia and Mucociliary Clearance. Cold Spring Harb. Persp. Biol. 9, a028241.
Cantin, A.M., Bilodeau, G., Ouellet, C., Liao, J., and Hanrahan, J.W. (2006a). Oxidant stress suppresses CFTR expression. Am. J. Physiol. Cell Physiol. 290, C262-270.
Cantin, A.M., Hanrahan, J.W., Bilodeau, G., Ellis, L., Dupuis, A., Liao, J., et al. (2006b). Cystic Fibrosis Transmembrane Conductance Regulator Function Is Suppressed in Cigarette Smokers. Am. J. Respir. Crit. Care Med. 173, 1139-1144.
Clippinger, A.J., Allen, D., Behrsing, H., BéruBé, K.A., Bolger, M.B., Casey, W., et al. (2018). Pathway-based predictive approaches for non-animal assessment of acute inhalation toxicity. Toxicol. In Vitro 52, 131-145.
Clunes, L.A., Davies, C.M., Coakley, R.D., Aleksandrov, A.A., Henderson, A.G., Zeman, K.L., et al. (2012). Cigarette smoke exposure induces CFTR internalization and insolubility, leading to airway surface liquid dehydration. FASEB J. 26), 533-545.
Corey, M., and Farewell, V. (1996). Determinants of mortality from cystic fibrosis in Canada, 1970–1989. Am. J. Epidemiol. 143, 1007-1017.
EPA’s Office of Chemical Safety and Pollution Prevention (2019). "FIFRA Scientific Advisory Panel Meeting Minutes and Final Report No. 2019-01 Peer Review on Evaluation of a Proposed Approach to Refine the Inhalation Risk Assessment for Point of Contact Toxicity: A Case Study Using a New Approach Methodology (NAM) December 4 and 6, 2018 FIFRA Scientific Advisory Panel Meeting". U.S. Environmental Protection Agency).
Frohlich, E., Mercuri, A., Wu, S., and Salar-Behzadi, S. (2016). Measurements of Deposition, Lung Surface Area and Lung Fluid for Simulation of Inhaled Compounds. Front. Pharmacol. 7, 181.
Grubb, B.R., Livraghi-Butrico, A., Rogers, T.D., Yin, W., Button, B., and Ostrowski, L.E. (2016). Reduced mucociliary clearance in old mice is associated with a decrease in Muc5b mucin. Am. J. Physiol. Lung Cell. Mol. Physiol. 310, L860-L867.
Harness-Brumley, C.L., Elliott, A.C., Rosenbluth, D.B., Raghavan, D., and Jain, R. (2014). Gender differences in outcomes of patients with cystic fibrosis. J. Women's Health 23, 1012-1020.
Higgins, C.F. (1992). ABC transporters: from microorganisms to man. Ann. Rev. Cell Biol. 8, 67-113.
Ho, J.C., Chan, K.N., Hu, W.H., Lam, W.K., Zheng, L., Tipoe, G.L., et al. (2001). The effect of aging on nasal mucociliary clearance, beat frequency, and ultrastructure of respiratory cilia. Am. J. Respir. Crit. Care Med. 163, 983-988.
Joki, S., and Saano, V. (1997). Influence of ageing on ciliary beat frequency and on ciliary response to leukotriene D4 in guinea-pig tracheal epithelium. Clin. Exp. Pharmacol. Physiol. 24, 166-169.
National Research Council (1988). Air Pollution, the Automobile, and Public Health. Washington, DC: The National Academies Press.
Olesen, H.V., Pressler, T., Hjelte, L., Mared, L., Lindblad, A., Knudsen, P.K., et al. (2010). Gender differences in the Scandinavian cystic fibrosis population. Pediatr. Pulmonol. 45, 959-965.
Paul, P., Johnson, P., Ramaswamy, P., Ramadoss, S., Geetha, B., and Subhashini, A. (2013). The effect of ageing on nasal mucociliary clearance in women: a pilot study. ISRN 2013, 598589.
Petersen, E.J., Sharma, M., Clippinger, A.J., Gordon, J., Katz, A., Laux, P., et al. (2021). Use of Cause-and-Effect Analysis to Optimize the Reliability of In Vitro Inhalation Toxicity Measurements Using an Air–Liquid Interface. Chem. Res. Toxicol. 34, 1370–1385.
Prescott, E., Bjerg, A., Andersen, P., Lange, P., and Vestbo, J. (1997). Gender difference in smoking effects on lung function and risk of hospitalization for COPD: results from a Danish longitudinal population study. Eur. Respir. J. 10, 822-827.
Qu, F., Qin, X.-Q., Cui, Y.-R., Xiang, Y., Tan, Y.-R., Liu, H.-J., et al. (2009). Ozone stress down-regulates the expression of cystic fibrosis transmembrane conductance regulator in human bronchial epithelial cells. Chem.-Biol. Interact. 179, 219-226.
Rasmussen, J.E., Sheridan, J.T., Polk, W., Davies, C.M., and Tarran, R. (2014). Cigarette smoke-induced Ca2+ release leads to cystic fibrosis transmembrane conductance regulator (CFTR) dysfunction. J. Biol. Chem. 289, 7671-7681.
Rosenfeld, M., Davis, R., FitzSimmons, S., Pepe, M., and Ramsey, B. (1997). Gender gap in cystic fibrosis mortality. Am. J. Epidemiol. 145, 794-803.
Sharma, G., and Goodwin, J. (2006). Effect of aging on respiratory system physiology and immunology. Clin. Interv. Aging 1, 253-260.
Sloane, P.A., Shastry, S., Wilhelm, A., Courville, C., Tang, L.P., Backer, K., et al. (2012). A pharmacologic approach to acquired cystic fibrosis transmembrane conductance regulator dysfunction in smoking related lung disease. PloS one 7, e39809.
Sørheim, I.-C., Johannessen, A., Gulsvik, A., Bakke, P.S., Silverman, E.K., and DeMeo, D.L. (2010). Gender differences in COPD: are women more susceptible to smoking effects than men? Thorax 65, 480-485.